GLK1 (SGD:S000000545)
Organism: Saccharomyces cerevisiae S288C
Type: Gene Ontology causal activity model

Annotated activities:
- GLK1 has glucokinase activity [mutant phenotype: PMID 6341351]
- GLK1 acts in D-glucose import across plasma membrane [genetic interaction: PMID 6300872]
- GLK1 acts in glycolytic process [direct assay: PMID 8501032]
- GLK1 acts in glucose metabolic process [mutant phenotype: PMID 6300872]
- GLK1 acts in mannose metabolic process [direct assay: PMID 237183]
Other statements:
- GLK1 (located in cytosol) [high throughput direct assay: PMID 14562095]
- GLK1 (located in plasma membrane) [high throughput direct assay: PMID 16622836]